Interactions between mitochondrial homeostasis and immune response in a Lrrk2 knockout macrophage
Linking mitochondria to the immune response. Rebecca L Wallings, et al. eLife. 2020;9:e56214. PMC7159921, F1

(Top) Loss of Lrrk2 in mouse macrophages increases DRP1 phosphorylation. This leads to an increase in the level of mitochondrial DNA (mtDNA; red bean-shaped structures) in the cytosol, which activates the cGAS/STING pathway. This, in turn, triggers the phosphorylation of transcription factors that activate the expression of interferon (IFN) response genes in the nucleus, which leads to a lowered response to interferon from these cells. In this situation, antioxidant levels in the cell are low and mitochondrial stress increases. (Bottom) Three different treatments can partially or totally rescue inflammatory deficits in Lrrk2 knockout macrophages. First, treating these macrophages with antioxidants alleviates mitochondrial stress and rescues the normal response to interferon. Second, inhibiting DRP1 phosphorylation decreases fission, lowering the level of mitochondrial DNA (green bean-shaped structures) in the cytosol. This prevents the activation of the cGAS/STING pathway, and consequently, the abnormal activation of interferon response genes. Third (and confirming this finding), removing the cGas gene also mitigates increased interferon stimulated gene expression.

Candidate Homo sapiens genes, from OCR of the figure and alias matching: LRRK2, CGAS, STING1, CRMP1, UTRN, DENR, DNM1L, DAPK2, IFNA1
